Reaction: H+ + NADPH + 3-Methoxyphenylglyoxal <-> NADP+ + 3-Methoxybenzoyl methanol (SABIO-RK)
MetaNetX Reaction: MNXR130076

Homo sapiens: aldehyde reductase (EC 1.1.1.21).
  NADPH + 3-Methoxyphenylglyoxal + H+ => NADP+ + 3-Methoxybenzoyl methanol; rate law Sequential ordered Bi Bi; recombinant; pH 7, 25 °C; kcat/Km(3-Methoxyphenylglyoxal) 7.167e+05 M^-1 s^-1, Km(3-Methoxyphenylglyoxal) 2e-06 M, concentration(NADPH) 0.0001 M, kcat 1.417 s^-1